Regulated entity: Glu-tRNA(Glu)
Type: small molecule
Organism: Homo sapiens
Identifier: CHEBI:29157

Curated causal relations that act on it:
- Mitochondrial glutamyl-tRNA(Gln) amidotransferase complex (complex: GATC, GATB, QRSL1) up-regulates the quantity of Glu-tRNA(Glu) (small molecule) by chemical modification.
  Evidence (PMID 19805282; Homo sapiens): Mammalian mitochondrial (mt) tRNAs, which are required for mitochondrial protein synthesis, are all encoded in the mitochondrial genome, while mt aminoacyl-tRNA synthetases (aaRSs) are encoded in the nuclear genome. However, no mitochondrial homolog of glutaminyl-tRNA synthetase (GlnRS) has been identified in mammalian genomes, implying that Gln-tRNA(Gln) is synthesized via an indirect pathway in the mammalian mitochondria. We demonstrate here that human mt glutamyl-tRNA synthetase (mtGluRS) efficiently misaminoacylates mt tRNA(Gln) to form Glu-tRNA(Gln).
- Multiaminoacyl-tRNA synthetase (complex: EEF1E1, EPRS1, DARS1, IARS1, QARS1, RARS1, MARS1, AIMP1, AIMP2, KARS1, LARS1) up-regulates the quantity of Glu-tRNA(Glu) (small molecule) by chemical modification.
  Evidence (PMID 28271488; Homo sapiens): Aminoacyl-tRNA synthetases (AARSs) are essential enzymes that specifically aminoacylate one tRNA molecule by the cognate amino acid. In mammals, nine synthetases, those specific for amino acids Arg, Asp, Gln, Glu, Ile, Leu, Lys, Met and Pro, associate into a multi-aminoacyl-tRNA synthetase complex, an association which is believed to play a key role in the cellular organization of translation, but also in the regulation of the translational and nontranslational functions of these enzymes.
- glutamic acid (small molecule) up-regulates the quantity of Glu-tRNA(Glu) (small molecule) as its precursor.
  Evidence (PMID 28271488; Homo sapiens): Aminoacyl-tRNA synthetases (AARSs) are essential enzymes that specifically aminoacylate one tRNA molecule by the cognate amino acid. In mammals, nine synthetases, those specific for amino acids Arg, Asp, Gln, Glu, Ile, Leu, Lys, Met and Pro, associate into a multi-aminoacyl-tRNA synthetase complex, an association which is believed to play a key role in the cellular organization of translation, but also in the regulation of the translational and nontranslational functions of these enzymes.
- tRNA(Glu) (small molecule) up-regulates the quantity of Glu-tRNA(Glu) (small molecule) as its precursor.
  Evidence (PMID 28271488; Homo sapiens): Aminoacyl-tRNA synthetases (AARSs) are essential enzymes that specifically aminoacylate one tRNA molecule by the cognate amino acid. In mammals, nine synthetases, those specific for amino acids Arg, Asp, Gln, Glu, Ile, Leu, Lys, Met and Pro, associate into a multi-aminoacyl-tRNA synthetase complex, an association which is believed to play a key role in the cellular organization of translation, but also in the regulation of the translational and nontranslational functions of these enzymes.
- EEF1A1 (Elongation factor 1-alpha 1) up-regulates Glu-tRNA(Glu) (small molecule) by relocalization.
  Evidence (PMID 23699257; Homo sapiens): During protein synthesis, eEF1A binds to and delivers aminoacylated tRNAs (aa-tRNAs) to the elongating ribosome (Fig. 1). GTP bound to eEF1A is hydrolyzed upon codon-anticodon match between an aa-tRNA in the A site of the ribosome and mRNA bound to the ribosome.
- EEF1A1P5 (Putative elongation factor 1-alpha-like 3) up-regulates Glu-tRNA(Glu) (small molecule) by relocalization.
  Evidence (PMID 23699257; Homo sapiens): During protein synthesis, eEF1A binds to and delivers aminoacylated tRNAs (aa-tRNAs) to the elongating ribosome (Fig. 1). GTP bound to eEF1A is hydrolyzed upon codon-anticodon match between an aa-tRNA in the A site of the ribosome and mRNA bound to the ribosome.
- EEF1A2 (Elongation factor 1-alpha 2) up-regulates Glu-tRNA(Glu) (small molecule) by relocalization.
  Evidence (PMID 23699257; Homo sapiens): During protein synthesis, eEF1A binds to and delivers aminoacylated tRNAs (aa-tRNAs) to the elongating ribosome (Fig. 1). GTP bound to eEF1A is hydrolyzed upon codon-anticodon match between an aa-tRNA in the A site of the ribosome and mRNA bound to the ribosome.